Ligand: dexetimide
Type: synthetic organic, approved drug

Targets:
- M2 receptor [CHRM2] (antagonist; pKi 8.9; human; PMID 9454790)
- M2 receptor [Chrm2] (antagonist; pKi 8.8; rat; PMID 9454790)